nitenpyram
Drosophila melanogaster, Comparative Toxicogenomics Database, MeSH C464843

Interactions in context:
- CYP6G1 protein affects the susceptibility to nitenpyram (PMID 12826097, 17179088)
- CYP6G1 protein results in decreased susceptibility to nitenpyram (PMID 17456446)
- CYP6G2 protein results in decreased susceptibility to nitenpyram (PMID 17456446)
